DAMPs in tumor immunity
Damage-associated molecular patterns (DAMPs) in diseases: implications for therapy. Heya Lin, et al. Mol Biomed. 2025 Dec;6(NA). PMC12394712, F7

Role of DAMPs in tumor immunity. Immunomodulation and inflammatory response in the tumor microenvironment: immunogenic cell death DAMPs such as HSP, HMGB1, mtDNA, etc., activate receptors such as TLRs, RAGE, NLRs, etc., which in turn triggers pathways such as MAPK, NLRP3 inflammasome NF -κB, etc., to promote the release of pro-inflammatory cytokines and recruitment of immune cells. At the same time, immunosuppressive cells are activated and expanded to secrete cytokines such as IL-10 and TGF-β, creating a complex balance between pro- and anti-tumor. Inflammatory response leads to the destruction of the epithelial barrier and the degradation of the extracellular matrix through MMPs, which ultimately promotes the growth, proliferation and metastasis of tumor cells

Possible Homo sapiens genes, matched automatically to the figure's text: IL6, CCL28, HMGB1, IL10, ST2, IL13, NLRP3
Possible Mus musculus genes, matched automatically to the figure's text: Il6, Ccl28, Hmgb1, Il10, Il13, Nlrp3
